MNXR175992: iodide peroxidase

Reaction: iodide + RH + H2O2 = Iodides + 2 H2O
Not balanced or not checked.
Compounds:
- iodide (MNXM1371248; chebi:16382), I, charge -1, SMILES [I-]
- RH (MNXM681118; seedM:cpd28035), *, charge 0, SMILES [*]
- H2O2 (MNXM732620; chebi:16240), H2O2, charge 0, SMILES [H]OO[H]
- Iodides (MNXM729251; seedM:cpd27313), I*, charge 0, SMILES [*]I
- H2O (WATER; mnx:WATER), H2O, charge 0, SMILES [H]O[H]
EC numbers: 1.11.1.-

The same reaction in each source database:
- ModelSEED rxn21648 (iodide peroxidase; RXN-11337.c): H2O2 + H+ + I- + RH = 2 H2O + Iodides
